Pou3f2 (MGI:MGI:101895)
GO-CAM causal activity model. Organism: Mus musculus.

Annotated activities:
- Pou3f2 has DNA binding [direct assay: PMID 15465489]
- Pou3f2 acts causally upstream of or within epidermis development (results in development of epidermis) [mutant phenotype: PMID 8543156]
- Pou3f2 acts causally upstream of or within astrocyte development (occurs in neurohypophysis; results in development of pituicyte) [mutant phenotype: PMID 8543156]
- Pou3f2 acts causally upstream of or within hypothalamus cell differentiation (occurs in supraoptic nucleus; results in acquisition of features of neuroendocrine cell) [mutant phenotype: PMID 8543156]
- Pou3f2 acts causally upstream of or within positive regulation of multicellular organism growth [mutant phenotype: PMID 8543156]
- Pou3f2 acts causally upstream of or within neuron differentiation (results in acquisition of features of CNS neuron (sensu Vertebrata)) [direct assay: PMID 17141158]
- Pou3f2 acts causally upstream of or within forebrain ventricular zone progenitor cell division (occurs in cerebral cortex ventricular layer) [genetic interaction: PMID 12130536]
- Pou3f2 acts causally upstream of or within positive regulation of cell population proliferation [sequence orthology: PMID 15024079]
- Pou3f2 acts causally upstream of or within Schwann cell development (occurs in sciatic nerve; results in development of myelinating Schwann cell) [genetic interaction: PMID 12782656]
- Pou3f2 acts causally upstream of or within regulation of axonogenesis [mutant phenotype: PMID 8543156]
- Pou3f2 acts causally upstream of or within myelination in peripheral nervous system [genetic interaction: PMID 12782656]
- Pou3f2 acts causally upstream of or within positive regulation of transcription by RNA polymerase II (input Dll1) [genetic interaction: PMID 17141158]
- Pou3f2 acts causally upstream of or within regulation of transcription by RNA polymerase II [direct assay: PMID 15465489]
- Pou3f2 acts causally upstream of or within neurohypophysis development (results in development of neurohypophysis) [mutant phenotype: PMID 8543156]
- Pou3f2 acts causally upstream of or within obsolete cellular response to organic substance [direct assay: PMID 18794345]
- Pou3f2 acts causally upstream of or within regulation of cell differentiation [mutant phenotype: PMID 8593698]
- Pou3f2 acts causally upstream of or within hypothalamus cell differentiation (occurs in paraventricular hypothalamic nucleus; results in acquisition of features of neuroendocrine cell) [mutant phenotype: PMID 8543156]
- Pou3f2 acts causally upstream of or within cerebral cortex radially oriented cell migration (occurs in cerebral cortex) [genetic interaction: PMID 12130536]
- Pou3f2 has sequence-specific DNA binding [direct assay: PMID 17141158]
Other statements:
- Pou3f2 (located in nucleus) [direct assay: PMID 12782656]
- Pou3f2 (part of transcription regulator complex) [direct assay: PMID 12782656]